Organism: Cordyceps militaris CM01
Core enzymes: HR-PKS

Genes, in cluster order
- milC (CCM_09344; EGX87722.1; 526 aa, -): cytochrome P450 monooxygenase MilC
- milB (CCM_09345; EGX87723.1; 358 aa, +): trans-acting enoylreductase MilB
- milA (CCM_09346; EGX87724.1; 2465 aa, +): polyketide synthase MilA

References: PMID 34548637, doi:10.1038/s41429-021-00478-3

The cluster makes cordypyrone B (FunBGCs FBGC00292).